myricetin gentiobioside biosynthesis

Organisms with evidence: Citrus x paradisi, Arabidopsis thaliana, Rosa hybrid cultivar, Catharanthus roseus
Source: MetaCyc

Reactions in order:
1. UDP-α-D-glucose + myricetin => myricetin 3-O-β-D-glucoside + UDP (EC 2.4.1.91; RXN-13822)
   enzyme: myricetin 3-O-glucosyltransferase [Citrus x paradisi], encoded by F3OGT (C5MR71); inhibited by tetranitromethane, 2,4-dinitrobenzenesulfonyl chloride, diacetyl, N-bromosuccinimide, Cu2+, Fe2+, 5,5'-dithio-bis-2-nitrobenzoate, 1-fluoro-2,4-dinitrobenzene, Zn2+, diethylpyrocarbonate, UDP (allosteric)
   enzyme: myricetin 3-O-glucosyltransferase [Arabidopsis thaliana], encoded by UGT78D1 (At1g30530)
   enzyme: myricetin 3-O-glucosyltransferase [Rosa hybrid cultivar], encoded by UF3GT2 (A8CDW8)
2. UDP-α-D-glucose + myricetin 3-O-β-D-glucoside => myricetin 3-O-gentiobioside + UDP + H+ (EC 2.4.1.-; RXN-13823)
   enzyme: myricetin-3-O-glucoside 1,6-glucosyltransferase, gene not recorded (protein curcumin glucoside 1,6-glucosyltransferase); activated by (-)-methyl jasmonate
   enzyme: myricetin-3-O-glucoside 1,6-glucosyltransferase [Catharanthus roseus], encoded by UGT3 (C5NN14); activated by (-)-methyl jasmonate

Genes (4): F3OGT, UGT78D1, UF3GT2, UGT3

Identifier: PWY-7140
Pathway class: Flavonol Biosynthesis
Linked pathways: myricetin -> syringetin biosynthesis
Expected taxonomic range: Magnoliopsida
